N-alpha-acetyltransferase 20 (gene NAA20, UniProt P61599, HMDBP11845, locus 20p11.23); also called Methionine N-acetyltransferase, N-acetyltransferase 5, N-terminal acetyltransferase B complex catalytic subunit NAA20, N-terminal acetyltransferase B complex catalytic subunit NAT5, NatB catalytic subunit, NatB complex subunit NAT5

Organism: Homo sapiens
EC: 2.3.1.254
Specific function: Catalytic subunit of the NatB complex which catalyzes acetylation of the N-terminal methionine residues of peptides beginning with Met-Asp, Met-Glu, Met-Asn and Met-Gln. Proteins with cell cycle functions are overrepresented in the pool of NatB substrates. Required for maintaining the structure and function of actomyosin fibers and for proper cellular migration.

Reactions:
Acetyl-CoA+peptide = N(alpha)-acetylpeptide + Coenzyme A (experimental data)

Associated metabolites:
Acetyl-CoA; Coenzyme A

Gene Ontology:
Cellular component: cytoplasm; intracellular; nucleus
Molecular function: peptide alpha-N-acetyltransferase activity